Relations of Homo sapiens GCNT1 in Comparative Toxicogenomics Database, through Pathway Commons
Gene-to-gene relations here were derived automatically, often by joining two papers through a shared chemical. They need not mean that one gene acts on the other.

GCNT1 has its expression controlled by NOG [PMID 27188386].
GCNT1 is affected by (-)-epigallocatechin 3-gallate [PMID 22079256]; 17beta-estradiol [PMID 20660070]; 17beta-hydroxy-5alpha-androstan-3-one [PMID 29581250]; S-(1,2-dichlorovinyl)-L-cysteine [PMID 35811015]; aristolochic acid A [PMID 33212167]; bisphenol A [PMID 25181051, 30816183, 32528016, 34947998, 36232920]; cadmium atom [PMID 35301059]; calcitriol [PMID 16002434]; carbamazepine [PMID 25979313]; cisplatin [PMID 16803524]; decabromodiphenyl ether [PMID 31326446]; dexamethasone [PMID 25047013]; dorsomorphin [PMID 27188386]; ethanol [PMID 23378141]; folic acid [PMID 23378141]; hydrogen peroxide [PMID 20044591]; lipopolysaccharide [PMID 35811015]; melphalan [PMID 22363485]; mercury dibromide [PMID 26272509, 27188386]; methotrexate [PMID 17400583]; methylmercury chloride [PMID 23179753, 28001369]; nickel atom [PMID 24768652, 25583101]; p-chloromercuribenzoic acid [PMID 26272509, 27188386]; phenylmercury acetate [PMID 26272509, 27188386]; potassium chromate [PMID 22079256].
GCNT1 is affected by progesterone [PMID 20660070, 20726854, 20864642, 21795739]; propanal [PMID 26079696]; raloxifene hydrochloride [PMID 14699072]; sodium arsenite [PMID 29301061]; sulindac [PMID 11093808]; tert-butyl hydroperoxide [PMID 15336504]; trichostatin A [PMID 24935251, 26272509, 27188386]; triclosan [PMID 30510588]; urethane [PMID 28818685]; valproic acid [PMID 23179753, 24383497, 24935251, 25979313, 26272509, 27188386]; vorinostat [PMID 26272509, 27188386]; zoledronic acid [PMID 24714768].